MNXR204809: reaction in the MetaNetX namespace

Reaction: flucytosine [side 1] = flucytosine [side 2]
Mass and charge balanced. Transport between compartments.

The same reaction in each source database:
- VMH FCSNt: 5-Fluorocytosine [extracellular] => 5-Fluorocytosine [cytosol]
- VMH FCSNtex: 5-Fluorocytosine [extracellular] => 5-Fluorocytosine [periplasm]
- VMH FCSNtpp: 5-Fluorocytosine [periplasm] => 5-Fluorocytosine [cytosol]
